Relations of Homo sapiens ABHD11 in Comparative Toxicogenomics Database, through Pathway Commons
This database curates links between chemicals and genes. Its gene-to-gene pairs are inferred by rule, often only because both genes are linked to the same chemical, so the cited papers may not show a direct effect.

ABHD11 has its expression controlled by INS [PMID 28628672]; NOG [PMID 27188386].
ABHD11 is affected by (-)-demecolcine [PMID 23649840]; 1-chloro-2,4-dinitrobenzene; 17beta-estradiol [PMID 23019147]; 3-isobutyl-1-methyl-7H-xanthine [PMID 28628672]; BKM120 [PMID 36139627]; Copper [PMID 20971185]; Enterolactone [PMID 19167446]; N(alpha)-methyl-L-tryptophan [PMID 31054353]; Resveratrol [PMID 19167446]; Vincristine [PMID 23649840]; aflatoxin B1 [PMID 28458013]; all-trans-retinoic acid [PMID 23724009]; aristolochic acid A [PMID 33212167]; bisphenol A [PMID 23019147, 28628672]; cadmium dichloride [PMID 24527689, 26472689]; coumestrol [PMID 19167446]; dexamethasone [PMID 28628672]; diuron [PMID 35967413]; dorsomorphin [PMID 27188386]; formaldehyde [PMID 23649840]; gallic acid [PMID 34408198]; genistein [PMID 23019147]; hydrogen peroxide [PMID 18951874]; indometacin [PMID 28628672]; ivermectin [PMID 32959892].
ABHD11 is affected by lithium chloride [PMID 23527032]; progesterone [PMID 18037150]; sodium arsenite [PMID 34032870]; sotorasib [PMID 36139627]; sunitinib [PMID 31533062]; tanespimycin [PMID 31370342]; theophylline [PMID 18951874]; trametinib [PMID 36139627]; valproic acid [PMID 23179753, 26272509, 27188386, 28001369].